Reaction: 1,2-dihexadecanoyl-sn-glycerol [side 1] = 1,2-dihexadecanoyl-sn-glycerol [side 2]
Mass and charge balanced. Transport between compartments.

The same reaction in each source database:
- BiGG: 1,2-Diacyl-sn-glycerol (dihexadecanoyl, n-C16:0) [cytosol] = 1,2-Diacyl-sn-glycerol (dihexadecanoyl, n-C16:0) [periplasm]
- BiGG: 1,2-Diacyl-sn-glycerol (dihexadecanoyl, n-C16:0) [model boundary] = 1,2-Diacyl-sn-glycerol (dihexadecanoyl, n-C16:0) [extracellular]
- ModelSEED: 1,2-Diacyl-sn-glycerol dihexadecanoyl [outside] = 1,2-Diacyl-sn-glycerol dihexadecanoyl [inside]

Names: 1,2 diacylglycerol transport via flipping (periplasm to cytoplasm, n-C16:0); 1 2 Diacyl sn glycerol dihexadecanoyl n C160 exchange; 1,2 diacylglycerol transport via flipping (n-C16:0); 12DGR160tipp

Source identifiers: BiGG 12DGR160tipp, BiGG EX_12dgr160_e, ModelSEED rxn07915
MetaNetX MNXR94678
